Globoside GalGlcNAc-GalGb4Cer (d18:0)
=====================================

SwissLipids class SLM:000758217.
Synonyms: beta-D-Gal-(1->4)-beta-D-GlcNAc-(1->6)-[beta-D-Gal-(1->3)]-beta-D-GalNAc-(1->3)-alpha-D-Gal-(1->4)-beta-D-Gal-(1->4)-beta-D-Glc-(1<->1')-N-acylsphinganine
Parent class: Globoside GalGlcNAc-GalGb4Cer
Formula: C65H114N3O38R
SMILES: [C@H]([C@@H](CCCCCCCCCCCCCCC)O)(NC(=O)*)CO[C@@H]1O[C@@H]([C@@H](O[C@@H]2O[C@@H]([C@H](O[C@@H]3[C@@H]([C@@H](O[C@H]4[C@@H]([C@H]([C@@H](O)[C@H](O4)CO[C@H]5[C@@H]([C@H]([C@H](O[C@@H]6O[C@@H]([C@H](O)[C@@H]([C@H]6O)O)CO)[C@H](O5)CO)O)NC(C)=O)O[C@@H]7O[C@@H]([C@H](O)[C@@H]([C@H]7O)O)CO)NC(C)=O)[C@H]([C@H](O3)CO)O)O)[C@@H]([C@H]2O)O)CO)[C@@H]([C@H]1O)O)CO
ChEBI: CHEBI:140707
Lipid structures in the class: 85